potassium chromate(VI) (part 9 of 10)
Homo sapiens, Comparative Toxicogenomics Database, MeSH C027373

- [potassium chromate(VI) co-treated with epigallocatechin gallate] results in increased expression of SNORD83B mRNA (PMID 22079256)
- [potassium chromate(VI) co-treated with epigallocatechin gallate] results in increased expression of SNORD95 mRNA (PMID 22079256)
- [potassium chromate(VI) co-treated with epigallocatechin gallate] results in increased expression of SNORD96A mRNA (PMID 22079256)
- [potassium chromate(VI) co-treated with epigallocatechin gallate] results in decreased expression of SNRNP40 mRNA (PMID 22079256)
- [potassium chromate(VI) co-treated with epigallocatechin gallate] results in decreased expression of SNUPN mRNA (PMID 22079256)
- [potassium chromate(VI) co-treated with epigallocatechin gallate] results in decreased expression of SNX13 mRNA (PMID 22079256)
- [potassium chromate(VI) co-treated with epigallocatechin gallate] results in decreased expression of SNX24 mRNA (PMID 22079256)
- [potassium chromate(VI) co-treated with epigallocatechin gallate] results in decreased expression of SNX25 mRNA (PMID 22079256)
- [potassium chromate(VI) co-treated with epigallocatechin gallate] results in decreased expression of SNX29 mRNA (PMID 22079256)
- [potassium chromate(VI) co-treated with epigallocatechin gallate] results in decreased expression of SNX4 mRNA (PMID 22079256)
- [potassium chromate(VI) co-treated with epigallocatechin gallate] results in decreased expression of SNX8 mRNA (PMID 22079256)
- [potassium chromate(VI) co-treated with epigallocatechin gallate] results in decreased expression of SNX9 mRNA (PMID 22079256)
- [potassium chromate(VI) co-treated with epigallocatechin gallate] results in decreased expression of SOS2 mRNA (PMID 22079256)
- [potassium chromate(VI) co-treated with epigallocatechin gallate] results in increased expression of SOWAHC mRNA (PMID 22079256)
- [potassium chromate(VI) co-treated with epigallocatechin gallate] results in decreased expression of SP100 mRNA (PMID 22079256)
- [potassium chromate(VI) co-treated with epigallocatechin gallate] results in decreased expression of SPAG16 mRNA (PMID 22079256)
- [potassium chromate(VI) co-treated with epigallocatechin gallate] results in increased expression of SPANXA2-OT1 mRNA (PMID 22079256)
- [potassium chromate(VI) co-treated with epigallocatechin gallate] results in decreased expression of SPAST mRNA (PMID 22079256)
- [potassium chromate(VI) co-treated with epigallocatechin gallate] results in increased expression of SPATA31G1 mRNA (PMID 22079256)
- [potassium chromate(VI) co-treated with epigallocatechin gallate] results in decreased expression of SPC24 mRNA (PMID 22079256)
- [potassium chromate(VI) co-treated with epigallocatechin gallate] results in decreased expression of SPCS3 mRNA (PMID 22079256)
- [potassium chromate(VI) co-treated with epigallocatechin gallate] results in decreased expression of SPG11 mRNA (PMID 22079256)
- [potassium chromate(VI) co-treated with epigallocatechin gallate] results in decreased expression of SPIRE1 mRNA (PMID 22079256)
- [potassium chromate(VI) co-treated with epigallocatechin gallate] results in increased expression of SPMIP6 mRNA (PMID 22079256)
- [potassium chromate(VI) co-treated with epigallocatechin gallate] results in increased expression of SPRED2 mRNA (PMID 22079256)
- [potassium chromate(VI) co-treated with epigallocatechin gallate] results in increased expression of SPRY4 mRNA (PMID 22079256)
- [potassium chromate(VI) co-treated with epigallocatechin gallate] results in decreased expression of SPRYD3 mRNA (PMID 22079256)
- [potassium chromate(VI) co-treated with epigallocatechin gallate] results in decreased expression of SPTLC2 mRNA (PMID 22079256)
- [potassium chromate(VI) co-treated with epigallocatechin gallate] results in increased expression of SPTY2D1 mRNA (PMID 22079256)
- [potassium chromate(VI) co-treated with epigallocatechin gallate] results in decreased expression of SQLE mRNA (PMID 22079256)
- [potassium chromate(VI) co-treated with epigallocatechin gallate] results in decreased expression of SQOR mRNA (PMID 22079256)
- [potassium chromate(VI) co-treated with epigallocatechin gallate] results in increased expression of SQSTM1 mRNA (PMID 22079256)
- [potassium chromate(VI) co-treated with epigallocatechin gallate] results in decreased expression of SRBD1 mRNA (PMID 22079256)
- [potassium chromate(VI) co-treated with epigallocatechin gallate] results in decreased expression of SRGAP1 mRNA (PMID 22079256)
- [potassium chromate(VI) co-treated with epigallocatechin gallate] results in decreased expression of SRGAP2 mRNA (PMID 22079256)
- [potassium chromate(VI) co-treated with epigallocatechin gallate] results in decreased expression of SRI mRNA (PMID 22079256)
- [potassium chromate(VI) co-treated with epigallocatechin gallate] results in decreased expression of SRPK2 mRNA (PMID 22079256)
- [potassium chromate(VI) co-treated with epigallocatechin gallate] results in increased expression of SRRM1 mRNA (PMID 22079256)
- [potassium chromate(VI) co-treated with epigallocatechin gallate] results in increased expression of SRSF6 mRNA (PMID 22079256)
- [potassium chromate(VI) co-treated with epigallocatechin gallate] results in decreased expression of SSBP2 mRNA (PMID 22079256)
- [potassium chromate(VI) co-treated with epigallocatechin gallate] results in decreased expression of SSBP3 mRNA (PMID 22079256)
- [potassium chromate(VI) co-treated with epigallocatechin gallate] results in increased expression of SSBP3-AS1 mRNA (PMID 22079256)
- [potassium chromate(VI) co-treated with epigallocatechin gallate] results in decreased expression of SSH1 mRNA (PMID 22079256)
- [potassium chromate(VI) co-treated with epigallocatechin gallate] results in decreased expression of SSH2 mRNA (PMID 22079256)
- [potassium chromate(VI) co-treated with epigallocatechin gallate] results in increased expression of SSRP1 mRNA (PMID 22079256)
- [potassium chromate(VI) co-treated with epigallocatechin gallate] results in decreased expression of ST6GALNAC2 mRNA (PMID 22079256)
- [potassium chromate(VI) co-treated with epigallocatechin gallate] results in decreased expression of ST6GALNAC5 mRNA (PMID 22079256)
- [potassium chromate(VI) co-treated with epigallocatechin gallate] results in decreased expression of STAG1 mRNA (PMID 22079256)
- [potassium chromate(VI) co-treated with epigallocatechin gallate] results in decreased expression of STAG2 mRNA (PMID 22079256)
- [potassium chromate(VI) co-treated with epigallocatechin gallate] results in decreased expression of STAM2 mRNA (PMID 22079256)
- [potassium chromate(VI) co-treated with epigallocatechin gallate] results in decreased expression of STAMBPL1 mRNA (PMID 22079256)
- [potassium chromate(VI) co-treated with epigallocatechin gallate] results in decreased expression of STARD13 mRNA (PMID 22079256)
- [potassium chromate(VI) co-treated with epigallocatechin gallate] results in decreased expression of STAT1 mRNA (PMID 22079256)
- [potassium chromate(VI) co-treated with epigallocatechin gallate] results in decreased expression of STAT2 mRNA (PMID 22079256)
- [potassium chromate(VI) co-treated with epigallocatechin gallate] results in decreased expression of STAU2 mRNA (PMID 22079256)
- [potassium chromate(VI) co-treated with epigallocatechin gallate] results in increased expression of STC2 mRNA (PMID 22079256)
- [potassium chromate(VI) co-treated with epigallocatechin gallate] results in decreased expression of STK10 mRNA (PMID 22079256)
- [potassium chromate(VI) co-treated with epigallocatechin gallate] results in decreased expression of STK17A mRNA (PMID 22079256)
- [potassium chromate(VI) co-treated with epigallocatechin gallate] results in decreased expression of STK3 mRNA (PMID 22079256)
- [potassium chromate(VI) co-treated with epigallocatechin gallate] results in decreased expression of STK36 mRNA (PMID 22079256)
- [potassium chromate(VI) co-treated with epigallocatechin gallate] results in decreased expression of STK38 mRNA (PMID 22079256)
- [potassium chromate(VI) co-treated with epigallocatechin gallate] results in decreased expression of STK38L mRNA (PMID 22079256)
- [potassium chromate(VI) co-treated with epigallocatechin gallate] results in decreased expression of STK4 mRNA (PMID 22079256)
- [potassium chromate(VI) co-treated with epigallocatechin gallate] results in decreased expression of STK40 mRNA (PMID 22079256)
- [potassium chromate(VI) co-treated with epigallocatechin gallate] results in decreased expression of STPG1 mRNA (PMID 22079256)
- [potassium chromate(VI) co-treated with epigallocatechin gallate] results in decreased expression of STRADA mRNA (PMID 22079256)
- [potassium chromate(VI) co-treated with epigallocatechin gallate] results in decreased expression of STRADB mRNA (PMID 22079256)
- [potassium chromate(VI) co-treated with epigallocatechin gallate] results in decreased expression of STRN mRNA (PMID 22079256)
- [potassium chromate(VI) co-treated with epigallocatechin gallate] results in decreased expression of STX11 mRNA (PMID 22079256)
- [potassium chromate(VI) co-treated with epigallocatechin gallate] results in decreased expression of STX17 mRNA (PMID 22079256)
- [potassium chromate(VI) co-treated with epigallocatechin gallate] results in decreased expression of STX4 mRNA (PMID 22079256)
- [potassium chromate(VI) co-treated with epigallocatechin gallate] results in decreased expression of STX7 mRNA (PMID 22079256)
- [potassium chromate(VI) co-treated with epigallocatechin gallate] results in decreased expression of STXBP3 mRNA (PMID 22079256)
- [potassium chromate(VI) co-treated with epigallocatechin gallate] results in decreased expression of STXBP5 mRNA (PMID 22079256)
- [potassium chromate(VI) co-treated with epigallocatechin gallate] results in decreased expression of STXBP6 mRNA (PMID 22079256)
- [potassium chromate(VI) co-treated with epigallocatechin gallate] results in increased expression of SUMO4 mRNA (PMID 22079256)
- [potassium chromate(VI) co-treated with epigallocatechin gallate] results in decreased expression of SUOX mRNA (PMID 22079256)
- [potassium chromate(VI) co-treated with epigallocatechin gallate] results in decreased expression of SUPT3H mRNA (PMID 22079256)
- [potassium chromate(VI) co-treated with epigallocatechin gallate] results in increased expression of SUZ12P1 mRNA (PMID 22079256)
- [potassium chromate(VI) co-treated with epigallocatechin gallate] results in decreased expression of SVBP mRNA (PMID 22079256)
- [potassium chromate(VI) co-treated with epigallocatechin gallate] results in decreased expression of SWT1 mRNA (PMID 22079256)
- [potassium chromate(VI) co-treated with epigallocatechin gallate] results in increased expression of SYCE2 mRNA (PMID 22079256)
- [potassium chromate(VI) co-treated with epigallocatechin gallate] results in increased expression of SYF2 mRNA (PMID 22079256)
- [potassium chromate(VI) co-treated with epigallocatechin gallate] results in decreased expression of SYNC mRNA (PMID 22079256)
- [potassium chromate(VI) co-treated with epigallocatechin gallate] results in decreased expression of SYNE2 mRNA (PMID 22079256)
- [potassium chromate(VI) co-treated with epigallocatechin gallate] results in decreased expression of SYNJ2 mRNA (PMID 22079256)
- [potassium chromate(VI) co-treated with epigallocatechin gallate] results in decreased expression of SYT14 mRNA (PMID 22079256)
- [potassium chromate(VI) co-treated with epigallocatechin gallate] results in decreased expression of SYTL4 mRNA (PMID 22079256)
- [potassium chromate(VI) co-treated with epigallocatechin gallate] results in decreased expression of TACO1 mRNA (PMID 22079256)
- [potassium chromate(VI) co-treated with epigallocatechin gallate] results in decreased expression of TACSTD2 mRNA (PMID 22079256)
- [potassium chromate(VI) co-treated with epigallocatechin gallate] results in decreased expression of TADA2A mRNA (PMID 22079256)
- [potassium chromate(VI) co-treated with epigallocatechin gallate] results in decreased expression of TAF1B mRNA (PMID 22079256)
- [potassium chromate(VI) co-treated with epigallocatechin gallate] results in increased expression of TAF1D mRNA (PMID 22079256)
- [potassium chromate(VI) co-treated with epigallocatechin gallate] results in decreased expression of TANC1 mRNA (PMID 22079256)
- [potassium chromate(VI) co-treated with epigallocatechin gallate] results in decreased expression of TANC2 mRNA (PMID 22079256)
- [potassium chromate(VI) co-treated with epigallocatechin gallate] results in decreased expression of TANGO6 mRNA (PMID 22079256)
- [potassium chromate(VI) co-treated with epigallocatechin gallate] results in decreased expression of TAOK3 mRNA (PMID 22079256)
- [potassium chromate(VI) co-treated with epigallocatechin gallate] results in decreased expression of TARS2 mRNA (PMID 22079256)
- [potassium chromate(VI) co-treated with epigallocatechin gallate] results in increased expression of TAS2R4 mRNA (PMID 22079256)
- [potassium chromate(VI) co-treated with epigallocatechin gallate] results in decreased expression of TASOR mRNA (PMID 22079256)
- [potassium chromate(VI) co-treated with epigallocatechin gallate] results in decreased expression of TASP1 mRNA (PMID 22079256)
- [potassium chromate(VI) co-treated with epigallocatechin gallate] results in decreased expression of TBC1D10A mRNA (PMID 22079256)
- [potassium chromate(VI) co-treated with epigallocatechin gallate] results in decreased expression of TBC1D12 mRNA (PMID 22079256)
- [potassium chromate(VI) co-treated with epigallocatechin gallate] results in decreased expression of TBC1D19 mRNA (PMID 22079256)
- [potassium chromate(VI) co-treated with epigallocatechin gallate] results in decreased expression of TBC1D2 mRNA (PMID 22079256)
- [potassium chromate(VI) co-treated with epigallocatechin gallate] results in decreased expression of TBC1D32 mRNA (PMID 22079256)
- [potassium chromate(VI) co-treated with epigallocatechin gallate] results in decreased expression of TBL1XR1 mRNA (PMID 22079256)
- [potassium chromate(VI) co-treated with epigallocatechin gallate] results in increased expression of TBR1 mRNA (PMID 22079256)
- [potassium chromate(VI) co-treated with epigallocatechin gallate] results in decreased expression of TBX18 mRNA (PMID 22079256)
- [potassium chromate(VI) co-treated with epigallocatechin gallate] results in increased expression of TBX3 mRNA (PMID 22079256)
- [potassium chromate(VI) co-treated with epigallocatechin gallate] results in increased expression of TCAF2 mRNA (PMID 22079256)
- [potassium chromate(VI) co-treated with epigallocatechin gallate] results in decreased expression of TCEAL8 mRNA (PMID 22079256)
- [potassium chromate(VI) co-treated with epigallocatechin gallate] results in decreased expression of TCEANC2 mRNA (PMID 22079256)
- [potassium chromate(VI) co-treated with epigallocatechin gallate] results in decreased expression of TCF4 mRNA (PMID 22079256)
- [potassium chromate(VI) co-treated with epigallocatechin gallate] results in decreased expression of TCP11L1 mRNA (PMID 22079256)
- [potassium chromate(VI) co-treated with epigallocatechin gallate] results in decreased expression of TDP1 mRNA (PMID 22079256)
- [potassium chromate(VI) co-treated with epigallocatechin gallate] results in decreased expression of TDRD3 mRNA (PMID 22079256)
- [potassium chromate(VI) co-treated with epigallocatechin gallate] results in decreased expression of TDRD7 mRNA (PMID 22079256)
- [potassium chromate(VI) co-treated with epigallocatechin gallate] results in decreased expression of TEAD4 mRNA (PMID 22079256)
- [potassium chromate(VI) co-treated with epigallocatechin gallate] results in decreased expression of TEC mRNA (PMID 22079256)
- [potassium chromate(VI) co-treated with epigallocatechin gallate] results in decreased expression of TEFM mRNA (PMID 22079256)
- [potassium chromate(VI) co-treated with epigallocatechin gallate] results in increased expression of TERF2IP mRNA (PMID 22079256)
- [potassium chromate(VI) co-treated with epigallocatechin gallate] results in decreased expression of TET2 mRNA (PMID 22079256)
- [potassium chromate(VI) co-treated with epigallocatechin gallate] results in decreased expression of TEX2 mRNA (PMID 22079256)
- [potassium chromate(VI) co-treated with epigallocatechin gallate] results in decreased expression of TEX30 mRNA (PMID 22079256)
- [potassium chromate(VI) co-treated with epigallocatechin gallate] results in increased expression of TFAM mRNA (PMID 22079256)
- [potassium chromate(VI) co-treated with epigallocatechin gallate] results in decreased expression of TFB1M mRNA (PMID 22079256)
- [potassium chromate(VI) co-treated with epigallocatechin gallate] results in decreased expression of TFCP2 mRNA (PMID 22079256)
- [potassium chromate(VI) co-treated with epigallocatechin gallate] results in decreased expression of TFDP2 mRNA (PMID 22079256)
- [potassium chromate(VI) co-treated with epigallocatechin gallate] results in increased expression of TGFBI mRNA (PMID 22079256)
- [potassium chromate(VI) co-treated with epigallocatechin gallate] results in decreased expression of TGFBR1 mRNA (PMID 22079256)
- [potassium chromate(VI) co-treated with epigallocatechin gallate] results in decreased expression of TGFBR3 mRNA (PMID 22079256)
- [potassium chromate(VI) co-treated with epigallocatechin gallate] results in decreased expression of TGIF1 mRNA (PMID 22079256)
- [potassium chromate(VI) co-treated with epigallocatechin gallate] results in increased expression of THAP5 mRNA (PMID 22079256)
- [potassium chromate(VI) co-treated with epigallocatechin gallate] results in decreased expression of THOC1 mRNA (PMID 22079256)
- [potassium chromate(VI) co-treated with epigallocatechin gallate] results in decreased expression of THOC2 mRNA (PMID 22079256)
- [potassium chromate(VI) co-treated with epigallocatechin gallate] results in increased expression of THSD1P1 mRNA (PMID 22079256)
- [potassium chromate(VI) co-treated with epigallocatechin gallate] results in decreased expression of THYN1 mRNA (PMID 22079256)
- [potassium chromate(VI) co-treated with epigallocatechin gallate] results in decreased expression of TIA1 mRNA (PMID 22079256)
- [potassium chromate(VI) co-treated with epigallocatechin gallate] results in decreased expression of TIAM1 mRNA (PMID 22079256)
- [potassium chromate(VI) co-treated with epigallocatechin gallate] results in decreased expression of TIGD2 mRNA (PMID 22079256)
- [potassium chromate(VI) co-treated with epigallocatechin gallate] results in decreased expression of TINF2 mRNA (PMID 22079256)
- [potassium chromate(VI) co-treated with epigallocatechin gallate] results in decreased expression of TJP2 mRNA (PMID 22079256)
- [potassium chromate(VI) co-treated with epigallocatechin gallate] results in decreased expression of TK2 mRNA (PMID 22079256)
- [potassium chromate(VI) co-treated with epigallocatechin gallate] results in decreased expression of TLCD1 mRNA (PMID 22079256)
- [potassium chromate(VI) co-treated with epigallocatechin gallate] results in decreased expression of TLCD4 mRNA (PMID 22079256)
- [potassium chromate(VI) co-treated with epigallocatechin gallate] results in decreased expression of TLE1 mRNA (PMID 22079256)
- [potassium chromate(VI) co-treated with epigallocatechin gallate] results in decreased expression of TLE4 mRNA (PMID 22079256)
- [potassium chromate(VI) co-treated with epigallocatechin gallate] results in decreased expression of TLR3 mRNA (PMID 22079256)
- [potassium chromate(VI) co-treated with epigallocatechin gallate] results in decreased expression of TM4SF1 mRNA (PMID 22079256)
- [potassium chromate(VI) co-treated with epigallocatechin gallate] results in decreased expression of TMCC1 mRNA (PMID 22079256)
- [potassium chromate(VI) co-treated with epigallocatechin gallate] results in increased expression of TMEM11 mRNA (PMID 22079256)
- [potassium chromate(VI) co-treated with epigallocatechin gallate] results in decreased expression of TMEM117 mRNA (PMID 22079256)
- [potassium chromate(VI) co-treated with epigallocatechin gallate] results in decreased expression of TMEM120B mRNA (PMID 22079256)
- [potassium chromate(VI) co-treated with epigallocatechin gallate] results in decreased expression of TMEM131L mRNA (PMID 22079256)
- [potassium chromate(VI) co-treated with epigallocatechin gallate] results in decreased expression of TMEM135 mRNA (PMID 22079256)
- [potassium chromate(VI) co-treated with epigallocatechin gallate] results in decreased expression of TMEM138 mRNA (PMID 22079256)
- [potassium chromate(VI) co-treated with epigallocatechin gallate] results in decreased expression of TMEM14A mRNA (PMID 22079256)
- [potassium chromate(VI) co-treated with epigallocatechin gallate] results in decreased expression of TMEM154 mRNA (PMID 22079256)
- [potassium chromate(VI) co-treated with epigallocatechin gallate] results in decreased expression of TMEM164 mRNA (PMID 22079256)
- [potassium chromate(VI) co-treated with epigallocatechin gallate] results in decreased expression of TMEM165 mRNA (PMID 22079256)
- [potassium chromate(VI) co-treated with epigallocatechin gallate] results in decreased expression of TMEM167 mRNA (PMID 22079256)
- [potassium chromate(VI) co-treated with epigallocatechin gallate] results in decreased expression of TMEM171 mRNA (PMID 22079256)
- [potassium chromate(VI) co-treated with epigallocatechin gallate] results in decreased expression of TMEM177 mRNA (PMID 22079256)
- [potassium chromate(VI) co-treated with epigallocatechin gallate] results in decreased expression of TMEM19 mRNA (PMID 22079256)
- [potassium chromate(VI) co-treated with epigallocatechin gallate] results in decreased expression of TMEM267 mRNA (PMID 22079256)
- [potassium chromate(VI) co-treated with epigallocatechin gallate] results in decreased expression of TMEM37 mRNA (PMID 22079256)
- [potassium chromate(VI) co-treated with epigallocatechin gallate] results in decreased expression of TMEM60 mRNA (PMID 22079256)
- [potassium chromate(VI) co-treated with epigallocatechin gallate] results in decreased expression of TMEM62 mRNA (PMID 22079256)
- [potassium chromate(VI) co-treated with epigallocatechin gallate] results in decreased expression of TMEM67 mRNA (PMID 22079256)
- [potassium chromate(VI) co-treated with epigallocatechin gallate] results in decreased expression of TMTC1 mRNA (PMID 22079256)
- [potassium chromate(VI) co-treated with epigallocatechin gallate] results in increased expression of TMX4 mRNA (PMID 22079256)
- [potassium chromate(VI) co-treated with epigallocatechin gallate] results in decreased expression of TNFAIP2 mRNA (PMID 22079256)
- [potassium chromate(VI) co-treated with epigallocatechin gallate] results in decreased expression of TNFAIP8 mRNA (PMID 22079256)
- [potassium chromate(VI) co-treated with epigallocatechin gallate] results in increased expression of TNFRSF10D mRNA (PMID 22079256)
- [potassium chromate(VI) co-treated with epigallocatechin gallate] results in decreased expression of TNFRSF12A mRNA (PMID 22079256)
- [potassium chromate(VI) co-treated with epigallocatechin gallate] results in decreased expression of TNFRSF19 mRNA (PMID 22079256)
- [potassium chromate(VI) co-treated with epigallocatechin gallate] results in decreased expression of TNFRSF9 mRNA (PMID 22079256)
- [potassium chromate(VI) co-treated with epigallocatechin gallate] results in decreased expression of TNFSF10 mRNA (PMID 22079256)
- [potassium chromate(VI) co-treated with epigallocatechin gallate] results in decreased expression of TNIK mRNA (PMID 22079256)
- [potassium chromate(VI) co-treated with epigallocatechin gallate] results in decreased expression of TNRC6B mRNA (PMID 22079256)
- [potassium chromate(VI) co-treated with epigallocatechin gallate] results in decreased expression of TNS3 mRNA (PMID 22079256)
- [potassium chromate(VI) co-treated with epigallocatechin gallate] results in increased expression of TOB1 mRNA (PMID 22079256)
- [potassium chromate(VI) co-treated with epigallocatechin gallate] results in increased expression of TOMM20 mRNA (PMID 22079256)
- [potassium chromate(VI) co-treated with epigallocatechin gallate] results in decreased expression of TOX mRNA (PMID 22079256)
- 2-(2,6-dimethylmorpholin-4-yl)-N-(5-(6-morpholin-4-yl-4-oxo-4H-pyran-2-yl)-9H-thioxanthen-2-yl)acetamide inhibits the reaction [potassium chromate(VI) results in increased expression of TP53 protein modified form] (PMID 25977998)
- 2-morpholin-4-yl-6-thianthren-1-yl-pyran-4-one inhibits the reaction [potassium chromate(VI) results in increased expression of TP53 protein modified form] (PMID 25977998)
- Ascorbic Acid inhibits the reaction [potassium chromate(VI) results in increased expression of TP53 protein] (PMID 25977998)
- Ascorbic Acid inhibits the reaction [potassium chromate(VI) results in increased expression of TP53 protein modified form] (PMID 25977998)
- potassium chromate(VI) promotes the reaction [7,8-Dihydro-7,8-dihydroxybenzo(a)pyrene 9,10-oxide binds to TP53 gene] (PMID 12727806)
- [potassium chromate(VI) co-treated with epigallocatechin gallate] results in decreased expression of TP53BP1 mRNA (PMID 22079256)
- [potassium chromate(VI) co-treated with epigallocatechin gallate] results in decreased expression of TPD52L1 mRNA (PMID 22079256)
- [potassium chromate(VI) co-treated with epigallocatechin gallate] results in increased expression of TPP1 mRNA (PMID 22079256)
- [potassium chromate(VI) co-treated with epigallocatechin gallate] results in decreased expression of TPST1 mRNA (PMID 22079256)
- [potassium chromate(VI) co-treated with epigallocatechin gallate] results in decreased expression of TPST2 mRNA (PMID 22079256)
- [potassium chromate(VI) co-treated with epigallocatechin gallate] results in increased expression of TPTEP1 mRNA (PMID 22079256)
- [potassium chromate(VI) co-treated with epigallocatechin gallate] results in decreased expression of TRAF3IP2 mRNA (PMID 22079256)
- [potassium chromate(VI) co-treated with epigallocatechin gallate] results in decreased expression of TRAF5 mRNA (PMID 22079256)
- [potassium chromate(VI) co-treated with epigallocatechin gallate] results in decreased expression of TRAM2 mRNA (PMID 22079256)
- [potassium chromate(VI) co-treated with epigallocatechin gallate] results in decreased expression of TRANK1 mRNA (PMID 22079256)
- [potassium chromate(VI) co-treated with epigallocatechin gallate] results in decreased expression of TRAPPC11 mRNA (PMID 22079256)
- [potassium chromate(VI) co-treated with epigallocatechin gallate] results in decreased expression of TRAPPC12 mRNA (PMID 22079256)
- [potassium chromate(VI) co-treated with epigallocatechin gallate] results in increased expression of TRAPPC2L mRNA (PMID 22079256)
- [potassium chromate(VI) co-treated with epigallocatechin gallate] results in decreased expression of TRAPPC3 mRNA (PMID 22079256)
- [potassium chromate(VI) co-treated with epigallocatechin gallate] results in decreased expression of TRDMT1 mRNA (PMID 22079256)
- [potassium chromate(VI) co-treated with epigallocatechin gallate] results in decreased expression of TRERF1 mRNA (PMID 22079256)
- [potassium chromate(VI) co-treated with epigallocatechin gallate] results in increased expression of TRIB1 mRNA (PMID 22079256)
- [potassium chromate(VI) co-treated with epigallocatechin gallate] results in decreased expression of TRIM21 mRNA (PMID 22079256)
- [potassium chromate(VI) co-treated with epigallocatechin gallate] results in decreased expression of TRIM22 mRNA (PMID 22079256)
- [potassium chromate(VI) co-treated with epigallocatechin gallate] results in decreased expression of TRIM24 mRNA (PMID 22079256)
- 2-(2,6-dimethylmorpholin-4-yl)-N-(5-(6-morpholin-4-yl-4-oxo-4H-pyran-2-yl)-9H-thioxanthen-2-yl)acetamide inhibits the reaction [potassium chromate(VI) results in increased expression of TRIM28 protein modified form] (PMID 25977998)
